trans-9(S),10(S)-Dihydrodiolphenanthrene <=> 9-Hydroxyphenanthrene + H2O
KEGG reaction R07708

[Equation]
trans-9(S),10(S)-Dihydrodiolphenanthrene <=> 9-Hydroxyphenanthrene + H2O

[Compounds]
  H2O (C00001, H2O)
  trans-9(S),10(S)-Dihydrodiolphenanthrene (C11428, C14H12O2)
  9-Hydroxyphenanthrene (C11430, C14H10O)

[Substrate-product pairs]
  trans-9(S),10(S)-Dihydrodiolphenanthrene / 9-Hydroxyphenanthrene (RC02046)

[Pathways]
  Polycyclic aromatic hydrocarbon degradation (map00624)
  Microbial metabolism in diverse environments (map01120)

[Comment]
  unclear reaction
